Organism: Pseudomonas aeruginosa PAO1
Location: Unknown
General function: transposition, DNA-mediated
Specific function: DNA binding, transposase activity

Protein: conserved hypothetical protein (PA1937)